Reaction: D-erythrulose 1-phosphate (MNXM34978) = L-erythrulose 1-phosphate (MNXM4635)
Mass and charge balanced.

The same reaction in each source database:
- KEGG: D-Erythrulose 1-phosphate <=> Erythrulose 1-phosphate
- MetaCyc: D-erythrulose 1-phosphate <=> L-erythrulose 1-phosphate
- Rhea: D-erythrulose 1-phosphate = L-erythrulose 1-phosphate
- ModelSEED: (3R)-3,4-dihydroxy-1-(phosphonatooxy)butan-2-one = Erythrulose 1-phosphate
- VMH: D-Erythrulose 1-phosphate => L-Erythrulose 1-phosphate

Names: D-erythrulose-1-phosphate 3-epimerase; D-erythrulose 1-phosphate 3-epimerase
EC numbers: 5.1.3.38 (D-erythrulose 1-phosphate 3-epimerase)
Source identifiers: KEGG R11330, MetaCyc RXN-17771, Rhea 49584, ModelSEED rxn42989, VMH ERYTH1PDE
MetaNetX MNXR114627
